Protein: ADRB2 (adrenoceptor beta 2)
Species: Homo sapiens
Database: PhosphoSitePlus regulatory sites
Protein type: GPCR, family 1; Membrane protein, integral; Membrane protein, multi-pass; Receptor, GPCR
UniProt: P07550

Modified sites with a known effect (18):
- T68 phosphorylation: FERLQTVtNYFITSL | domain 7tm_1 | function: activity, induced | note: G-protein activation | PMID 17925438
- Y132 phosphorylation: CVIAVDRyFAITSPF | domain 7tm_1 | function: activity, induced | note: G-protein activation | PMID 17925438
- Y141 phosphorylation: AITSPFKyQSLLTKN | domain 7tm_1 | function: activity, induced | PMID 8521811
- Y219 phosphorylation: LVIMVFVySRVFQEA | domain 7tm_1; TM | function: activity, induced; receptor internalization, induced; molecular association, regulation; intracellular localization; phosphorylation | protein binding: ARRB1 (induced) | note: regulates localization of B-Arrestin2, induces activation  of ERK2, induces phosphorylation at S355 and S356 | PMID 17925438; 30131371
- S261 phosphorylation: TGHGLRRsSKFCLKE | domain 7tm_1 | function: receptor desensitization, inhibited | note: like wild type mutant acted in a dominant positive fashion | PMID 9461522
- S262 phosphorylation: GHGLRRSsKFCLKEH | domain 7tm_1 | function: receptor desensitization, inhibited | note: like wild type mutant acted in a dominant positive fashion | PMID 9461522
- Y308 phosphorylation: NLIRKEVyILLNWIG | domain 7tm_1; TM | process: signaling pathway regulation | note: induces Gs-protein-biased signaling of ADRB2 adreoceptor | PMID 24831005
- Y326 phosphorylation: SGFNPLIyCRSPDFR | domain 7tm_1; TM | function: receptor internalization, induced | note: sequestration | PMID 9145918
- S345 phosphorylation: ELLCLRRsSLKAYGN | function: receptor desensitization, inhibited; receptor recycling, inhibited; receptor desensitization, altered; intracellular localization | process: cytoskeletal reorganization | PMID 11146000; 24003153; 27646272; 9461522
- S346 phosphorylation: LLCLRRSsLKAYGNG | function: receptor desensitization, inhibited; receptor recycling, inhibited; receptor desensitization, altered; intracellular localization; receptor internalization, altered | process: cytoskeletal reorganization | PMID 11146000; 11809767; 24003153; 27646272; 9461522
- Y350 phosphorylation: RRSSLKAyGNGYSSN | function: receptor internalization, induced | PMID 19864009
- S355 phosphorylation: KAYGNGYsSNGNTGE | function: receptor internalization, induced; protein degradation; molecular association, regulation; receptor desensitization, altered; intracellular localization; receptor internalization, altered; protein conformation | process: cell motility, induced; signaling pathway regulation | protein binding: ARR3 (induced); ARRB2 (induced) | note: B-arrestin mediated signaling | PMID 11040066; 16407241; 16980556; 18801735; 20193676; 20345371; 21868357; 22275358; 25395624; 31088898; 37774973
- S356 phosphorylation: AYGNGYSsNGNTGEQ | function: receptor internalization, induced; protein degradation; molecular association, regulation; receptor desensitization, altered; intracellular localization; receptor internalization, altered; protein conformation | process: cell motility, induced; signaling pathway regulation | protein binding: ARR3 (induced); ARRB2 (induced) | note: B-arrestin mediated signaling | PMID 11040066; 16407241; 16980556; 18801735; 20193676; 20345371; 21868357; 22275358; 25395624; 31088898; 37774973
- T360 phosphorylation: GYSSNGNtGEQSGYH | function: molecular association, regulation; receptor internalization, altered | protein binding: ARRB2 (induced) | note: PD-N mutant (residues 355-364) failed to recruit ARRB2 to the plasma membrane | PMID 18801735
- S364 phosphorylation: NGNTGEQsGYHVEQE | function: molecular association, regulation; receptor desensitization, altered; receptor internalization, altered | protein binding: ARR3 (induced); ARRB2 (induced) | PMID 11040066; 16407241; 18801735; 22275358; 37774973
- S396 phosphorylation: GHQGTVPsDNIDSQG | function: protein conformation | PMID 21868357
- S407 phosphorylation: DSQGRNCsTNDSLL_ | function: protein conformation | PMID 21868357
- S411 phosphorylation: RNCSTNDsLL_____ | function: molecular association, regulation; protein conformation | protein binding: NHERF (disrupted) | PMID 10499588; 21868357
